Pathway figure: Pathway for Sterol-Accelerated Degradation of HMG CoA ReductaseAccumulation of 25-hydroxycholesterol, lanosterol, or 24,25-dihydrolanosterol in ER membranes triggers binding of the reductase to Insigs
Paper: Feedback Regulation of Cholesterol Synthesis. Russell A. DeBose-Boyd. Cell Res. ;18(6):609-621. PMC2742364, Figure 5

Caption: Pathway for Sterol-Accelerated Degradation of HMG CoA ReductaseAccumulation of 25-hydroxycholesterol, lanosterol, or 24,25-dihydrolanosterol in ER membranes triggers binding of the reductase to Insigs. A subset of Insigs is associated with the membrane-anchored ubiquitin ligase, gp78, which binds the E2 Ubc7 and VCP, an ATPase that plays a role in extraction of ubiquitinated proteins from ER membranes. Through the action of gp78 and Ubc7, reductase becomes ubiquitinated, which triggers its extraction from the membrane by VCP, and subsequent delivery to proteasomes for degradation. The post-ubiquitination step is postulated to be enhanced by geranylgeraniol through an undefined mechanism that may involve a geranylgeranylated protein, such as one of the Rab proteins.
